Reaction: Prestrychnine <=> Strychnine + CO2 + H2O
KEGG reaction R13336

Equation:
Prestrychnine <=> Strychnine + CO2 + H2O

Compounds:
* H2O (C00001, H2O)
* CO2 (C00011, CO2)
* Strychnine (C06522, C21H22N2O2)
* Prestrychnine (C22927, C22H24N2O5)

Pathways:
* Indole alkaloid biosynthesis (map00901)
* Metabolic pathways (map01100)
* Biosynthesis of secondary metabolites (map01110)

Modules:
* Strychnine biosynthesis, geissoschizine => strychnine (M00980)

Comment:
* spontaneous

References:
* Hong B et al. Biosynthesis of strychnine. Nature 607:617-622 (2022) PMID:35794473
